A compound

[Properties]
* Formula: C22H30N2O5
* Exact mass: 402.2155
* Mol weight: 402.48

[Classification]
* Prodrugs [br08324.html]

The compound described above: Trandolaprilat
KEGG compound C21515

[Cross-references]
* PubChem: 336445153
* ChEBI: 141521
* PDB-CCD: X93[PDBj]
